Organism: Escherichia coli (strain SE11)

Sub-pathway: pyridoxal 5'-phosphate from pyridoxal
Step 1 of 1: Pyridoxine/pyridoxal/pyridoxamine kinase, gene pdxK (ECSE_2709), UniProt B6I4Z5, EC 2.7.1.35
  pyridoxal + ATP = pyridoxal 5'-phosphate + ADP + H(+) [RHEA:10224]
  pyridoxine + ATP = pyridoxine 5'-phosphate + ADP + H(+) [RHEA:25108]
  pyridoxamine + ATP = pyridoxamine 5'-phosphate + ADP + H(+) [RHEA:25104]
  Cofactors: Mg(2+)
  Evidence for the pathway: by sequence model

Sub-pathway: pyridoxamine 5'-phosphate from pyridoxamine
Step 1 of 1: Pyridoxine/pyridoxal/pyridoxamine kinase, gene pdxK (ECSE_2709), UniProt B6I4Z5, EC 2.7.1.35
  pyridoxal + ATP = pyridoxal 5'-phosphate + ADP + H(+) [RHEA:10224]
  pyridoxine + ATP = pyridoxine 5'-phosphate + ADP + H(+) [RHEA:25108]
  pyridoxamine + ATP = pyridoxamine 5'-phosphate + ADP + H(+) [RHEA:25104]
  Cofactors: Mg(2+)
  Function: B6-vitamer kinase involved in the salvage pathway of pyridoxal 5'-phosphate (PLP). Catalyzes the phosphorylation of pyridoxine (PN), pyridoxal (PL), and pyridoxamine (PM), forming their respective 5'-phosphorylated esters, i.e. PNP, PLP and PMP.
  Evidence for the pathway: by sequence model

Sub-pathway: pyridoxal 5'-phosphate from pyridoxamine 5'-phosphate
Step 1 of 1: Pyridoxine/pyridoxamine 5'-phosphate oxidase, gene pdxH (ECSE_1761), UniProt B6IB77, EC 1.4.3.5
  pyridoxamine 5'-phosphate + O2 + H2O = pyridoxal 5'-phosphate + H2O2 + NH4(+) [RHEA:15817]
  pyridoxine 5'-phosphate + O2 = pyridoxal 5'-phosphate + H2O2 [RHEA:15149]
  Cofactors: FMN
  Function: Catalyzes the oxidation of either pyridoxine 5'-phosphate (PNP) or pyridoxamine 5'-phosphate (PMP) into pyridoxal 5'-phosphate (PLP).
  Evidence for the pathway: by sequence model

Sub-pathway: pyridoxine 5'-phosphate from pyridoxine
Step 1 of 1: Pyridoxine/pyridoxal/pyridoxamine kinase, gene pdxK (ECSE_2709), UniProt B6I4Z5, EC 2.7.1.35
  pyridoxal + ATP = pyridoxal 5'-phosphate + ADP + H(+) [RHEA:10224]
  pyridoxine + ATP = pyridoxine 5'-phosphate + ADP + H(+) [RHEA:25108]
  pyridoxamine + ATP = pyridoxamine 5'-phosphate + ADP + H(+) [RHEA:25104]
  Cofactors: Mg(2+)
  Evidence for the pathway: by sequence model

Sub-pathway: pyridoxal 5'-phosphate from pyridoxine 5'-phosphate
Step 1 of 1: Pyridoxine/pyridoxamine 5'-phosphate oxidase, gene pdxH (ECSE_1761), UniProt B6IB77, EC 1.4.3.5
  pyridoxamine 5'-phosphate + O2 + H2O = pyridoxal 5'-phosphate + H2O2 + NH4(+) [RHEA:15817]
  pyridoxine 5'-phosphate + O2 = pyridoxal 5'-phosphate + H2O2 [RHEA:15149]
  Cofactors: FMN
  Evidence for the pathway: by sequence model

Pathway: pyridoxal 5'-phosphate salvage (cofactor metabolism) in Escherichia coli (strain SE11).
